EC 3.3.2.10: soluble epoxide hydrolase

Other names: arene-oxide hydratase; aryl epoxide hydrase; cytosolic epoxide hydrolase; epoxide hydrase; epoxide hydratase; trans-stilbene oxide hydrolase
Class: Hydrolases (EC 3.-.-.-) > Acting on ether bonds (EC 3.3.-.-) > Ether hydrolases (EC 3.3.2.-)
Reaction catalysed:
- an epoxide + H2O = an ethanediol
Rhea reactions: an epoxide + H2O = an ethanediol (RHEA:19037)
Comments:
- Catalyzes the hydrolysis of trans-substituted epoxides, such as trans-stilbene oxide, as well as various aliphatic epoxides derived from fatty-acid metabolism.
- It is involved in the metabolism of arachidonic epoxides (epoxyeicosatrienoic acids; EETs) and linoleic acid epoxides.
- The enzyme from mammals is a bifunctional enzyme: the C-terminal domain exhibits epoxide-hydrolase activity and the N-terminal domain has the activity of EC 3.1.3.76.
- Like EC 3.3.2.9, it is probable that the reaction involves the formation of an hydroxyalkyl-enzyme intermediate.
- The enzyme can also use leukotriene A4, the substrate of EC 3.3.2.6, but it forms 5,6-dihydroxy-7,9,11,14-eicosatetraenoic acid rather than leukotriene B4 as the product.
- Formerly EC 3.3.2.3, EC 4.2.1.63 and EC 4.2.1.64.
Cofactors recorded on its proteins: Zn(2+) (32), Mg(2+) (4)
Pathways recorded on its proteins:
- Secondary metabolite biosynthesis; terpenoid biosynthesis (3)
- Lipid metabolism (2)

Swiss-Prot proteins (56 in 46 organisms):
- Acinetobacter sp. (strain RUH 2624): cif (P0DY66)
- Allostigmatella aurantiaca (strain DW4/3-1) (Stigmatella aurantiaca): STAUR_4299 (Q06816)
- Arabidopsis thaliana (Mouse-ear cress): LKHA4 (Q9FY49)
- Aspergillus clavatus (strain ATCC 1007 / CBS 513.65 / DSM 816 / NCTC 3887 / NRRL 1 / QM 1276 / 107): ACLA_079530 (A1CSI2)
- Aspergillus fischeri (strain ATCC 1020 / DSM 3700 / CBS 544.65 / FGSC A1164 / JCM 1740 / NRRL 181 / WB 181) (Neosartorya fischeri): NFIA_083260 (A1DG68)
- Aspergillus fumigatus (strain ATCC MYA-4609 / CBS 101355 / FGSC A1100 / Af293) (Neosartorya fumigata): AFUA_2G07520 (Q4X265)
- Aspergillus nidulans (strain FGSC A4 / ATCC 38163 / CBS 112.46 / NRRL 194 / M139) (Emericella nidulans): AN5812 (Q5B0W8)
- Aspergillus niger (strain ATCC MYA-4892 / CBS 513.88 / FGSC A1513): An05g00070 (A2QKF8)
- Aspergillus oryzae (strain ATCC 42149 / RIB 40) (Yellow koji mold): AO090011000940 (Q2TZ99)
- Aspergillus terreus (strain NIH 2624 / FGSC A1156): ATEG_06861 (Q0CFY9)
- Bosea sp. (strain PAMC 26642): AXW83_17570 (A0A126P745)
- Caballeronia sordidicola (Burkholderia sordidicola): PAMC26510_32755 (A0A242M8J4)
- Caenorhabditis elegans: ceeh-1 (G5EBI4), ceeh-2 (G5EDL5)
- Candida albicans (strain SC5314 / ATCC MYA-2876) (Yeast): LKH1 (Q59NB8)
- Candida glabrata (strain ATCC 2001 / BCRC 20586 / JCM 3761 / NBRC 0622 / NRRL Y-65 / CBS 138) (Yeast) (Nakaseomyces glabratus): CAGL0G01430g (Q6FTM0)
- Chaetomium globosum (strain ATCC 6205 / CBS 148.51 / DSM 1962 / NBRC 6347 / NRRL 1970) (Soil fungus): CHGG_07133 (Q2GY21)
- Coccidioides immitis (strain RS) (Valley fever fungus): CIMG_05732 (Q1DVD1)
- Corynebacterium sp. (strain C12): O52866
- Debaryomyces hansenii (strain ATCC 36239 / CBS 767 / BCRC 21394 / JCM 1990 / NBRC 0083 / IGC 2968) (Yeast) (Torulaspora hansenii): DEHA2B14960g (Q6BW21)
- Dictyostelium discoideum (Social amoeba): lkhA (P52922)
- Eremothecium gossypii (strain ATCC 10895 / CBS 109.51 / FGSC 9923 / NRRL Y-1056) (Yeast) (Ashbya gossypii): ADL233W (Q75B10)
- Histoplasma mississippiense (Darling's disease fungus): HCAG_07440 (A6RCT2)
- Homo sapiens (Human): EPHX3 (Q9H6B9), EPHX2 (P34913)
- Kluyveromyces lactis (strain ATCC 8585 / CBS 2359 / DSM 70799 / NBRC 1267 / NRRL Y-1140 / WM37) (Yeast) (Candida sphaerica): KLLA0F03883g (Q6CLD3)
- Lodderomyces elongisporus (strain ATCC 11503 / CBS 2605 / JCM 1781 / NBRC 1676 / NRRL YB-4239) (Yeast) (Saccharomyces elongisporus): LELG_00410 (A5DSS4)
- Meyerozyma guilliermondii (strain ATCC 6260 / CBS 566 / DSM 6381 / JCM 1539 / NBRC 10279 / NRRL Y-324) (Yeast) (Candida guilliermondii): PGUG_04447 (A5DME6), PGUG_02354 (A5DGF3)
- Mus musculus (Mouse): Ephx3 (Q3V1F8), Ephx2 (P34914)
- Mycobacterium tuberculosis (strain ATCC 25618 / H37Rv): ephA (I6YGS0), ephB (I6YC03), ephG (O33283), ephH (O53388)
- Mycobacterium tuberculosis (strain CDC 1551 / Oshkosh): MT1988 (P95276)
- Neurospora crassa (strain ATCC 24698 / 74-OR23-1A / CBS 708.71 / DSM 1257 / FGSC 987): ara-1 (Q7S785)
- Oryza sativa subsp. japonica (Rice): LKHA4 (Q84TA3)
- Parastagonospora nodorum (strain SN15 / ATCC MYA-4574 / FGSC 10173) (Glume blotch fungus) (Phaeosphaeria nodorum): SNOG_12761 (Q0U653)
- Pseudomonas aeruginosa (strain UCBPP-PA14): cif (A0A0H2ZD27)
- Pseudomonas sp. (strain AD1): P80048
- Pyricularia oryzae (strain 70-15 / ATCC MYA-4617 / FGSC 8958) (Rice blast fungus) (Magnaporthe oryzae): MGG_09481 (A4QUC1)
- Rattus norvegicus (Rat): Ephx2 (P80299)
- Saccharomyces cerevisiae (strain ATCC 204508 / S288c) (Baker's yeast): LAP2 (Q10740)
- Saccharomyces cerevisiae (strain YJM789) (Baker's yeast): SCY_4744 (A6ZS33)
- Scheffersomyces stipitis (strain ATCC 58785 / CBS 6054 / NBRC 10063 / NRRL Y-11545) (Yeast) (Pichia stipitis): LKA4 (A3LRX6), LTA4 (A3LQI7)
- Schizosaccharomyces pombe (strain 972 / ATCC 24843) (Fission yeast): lap2 (O94544)
- Sclerotinia sclerotiorum (strain ATCC 18683 / 1980 / Ss-1) (White mold) (Whetzelinia sclerotiorum): SS1G_05513 (A7EJL9)
- Siraitia grosvenorii (Monk's fruit) (Momordica grosvenorii): EPH1 (P0DO68), EPH2 (P0DO69), EPH3 (P0DO70)
- Sus scrofa (Pig): EPHX2 (Q6Q2C2)
- Vanderwaltozyma polyspora (strain ATCC 22028 / DSM 70294 / BCRC 21397 / CBS 2163 / NBRC 10782 / NRRL Y-8283 / UCD 57-17) (Kluyveromyces polysporus): Kpol_1039p41 (A7THG7)
- Xenopus tropicalis (Western clawed frog) (Silurana tropicalis): ephx3 (Q0IIS3)
- Yarrowia lipolytica (strain CLIB 122 / E 150) (Yeast) (Candida lipolytica): YALI0F00396g (Q6C3E5)
